Reaction: Butanoate + Glutaconyl-1-CoA <-> Butanoyl-CoA + (E)-Glutaconate (SABIO-RK)

Acidaminococcus fermentans: glutaconate CoA-transferase (EC 2.8.3.12), gctA (Q59111), gctB (Q59112), gctA (Q59111). Source: Glutaconate CoA-transferase from Acidaminococcus fermentans (PMID 6945182).
  Glutaconyl-1-CoA + Butanoate => Butanoyl-CoA + (E)-Glutaconate; pH 7, 25 °C; Km(Butanoate) 0.15 M, concentration(Glutaconyl-1-CoA) 0.0001 M